Rpl12: innate immunity interactions
Curated in InnateDB. Organism: Mus musculus.

- Eed interacts with Rpl12 (physical association). coimmunoprecipitation, stem cell, embryo, PMID 24457600; affinity chromatography technology, PMID 24457600